MNXR109660: R05533

Reaction: 2 chloride (MNXM735978) + delta-3,4,5,6-Tetrachlorocyclohexene (MNXM739877) = beta-hexachlorocyclohexane (MNXM738884)
Not balanced or not checked.
Compounds:
- chloride (MNXM735978; chebi:17996), Cl, charge -1, SMILES [Cl-]
- delta-3,4,5,6-Tetrachlorocyclohexene (MNXM739877; keggC:C06989), C6H6Cl4, charge 0, SMILES ClC1C=CC(Cl)C(Cl)C1Cl
- beta-hexachlorocyclohexane (MNXM738884; chebi:28428), C6H6Cl6, charge 0, SMILES Cl[C@H]1[C@H](Cl)[C@@H](Cl)[C@H](Cl)[C@@H](Cl)[C@@H]1Cl

The same reaction in each source database:
- KEGG R05533: beta-1,2,3,4,5,6-Hexachlorocyclohexane <=> delta-3,4,5,6-Tetrachlorocyclohexene + 2 Cl-
- ModelSEED rxn03822 (R05533): beta-BHC = 2 Cl- + 3,4,5,6-Tetrachlorocyclohexene
